TDRD7 (tudor domain containing 7)
Signalling relations curated in SPIKE. Organism: Homo sapiens.

Interacts with: TACC1 (Y2H) [PMID 14603251, 17145710]; CDK17 (IP) [PMID 16713569]; GABPB1 (IP) [PMID 16189514, 16713569]; ATXN2 (IP) [PMID 16713569]